Candidate Homo sapiens genes, from OCR of the figure and alias matching: MDM2, STAT3, SLC7A11, SLC3A2, DHODH, HMGCR, GSS, GPX4, KLHL27, GSK3B, TYRO3
Candidate Mus musculus genes, from OCR of the figure and alias matching: Mdm2, Stat3, Slc7a11, Slc3a2, Dhodh, Hmgcr, Gss, Gpx4, Ipp, Gsk3b, Tyro3

Caption: Antioxidant defense system that regulates ferroptosis. GSH-dependent pathways (GSH/GPX4 and MVA) and GSH-independent pathways (FSP1/CoQ10 and DHODH/CoQ10) constitute an antioxidant defense system. System xc− composed of SLC3A2 and SLC7A11 is a cystine/glutamate antiporter that imports Cys2 into cells with an equal amount of counter-transport of glutamate. The Cys2 is oxidized to cysteine (Cys), which contributes to the synthesis of GSH in a reaction catalyzed by glutamate-cysteine ligase (GCL) and glutathione synthetase (GSS). Cytosolic and mitochondrial GPX4 (GPX4cyto and GPX4mito) eliminates ROS by converting GSH to GSSG. The MVA pathway requires HMGCR as a critical rate-limiting enzyme to generate IPP and CoQ10. IPP is involved in the synthesis of GPX4 in the presence of Se, while CoQ10 plays an important role in suppressing lipid peroxidation. FSP1 repairs lipid peroxidation on the plasma membrane by converting CoQ10 to CoQH2. By contrast, DHODH generates CoQH2 by reducing CoQ10 through a uridine-synthesizing redox reaction that catalyzes DHO to OA to exert a protective effect on lipid peroxidation at the mitochondrial membrane. TYRO3 acts toward anti-ferroptosis by the PI3K/AKT/NRF2 axis to bolster the activity of GSH/GPX4. Abbreviations: BQR, brequinar sodium; circRHOT1, circular RNA RHOT1; CoQ10, coenzyme Q10; Cys, cysteine; Cys2, cystine; DHO, dihydroorotate; DHODH, dihydroorotate dehydrogenase; FSP1, ferroptosis suppressor protein 1; GCL, glutamate-cysteine ligase; GPX4, glutathione peroxidase 4; GSH, glutathione; GSK3B, glycogen synthase kinase 3 beta; GSS, glutathione synthetase; HMGCR, HMG-CoA reductase; IMM, inner membrane of mitochondria; IMS, intermembrane space; IPP, isopentenyl-pyrophosphate; MDM2, mouse double minute 2; MVA, mevalonate; NRF2, nuclear factor, erythroid 2-like 2; OA, orotate; ROS, reactive oxygen species; OMM, outer membrane of mitochondria; Se, selenium; SLC3A2, solute carrier family 3 member 2; SLC7A11, solute carrier family 7 member 11; STAT3, signal transducer and activator of transcription 3; TYRO3, tyrosine-protein kinase receptor 3.
Paper: The Evolving Role of Ferroptosis in Breast Cancer: Translational Implications Present and Future. Hung-Yu Lin, et al. Cancers (Basel). 2021 Sep;13(18):4576. PMC8466180, F2
Pathway figure: Evolving Role of Ferroptosis in Breast Cancer: Translational Implications Present and Future
